Complex: IFI16 inflammasome
Species: Homo sapiens
Database: CORUM
Description: During Kaposi Sarcoma-Associated Herpesvirus (KSHV) infection of endothelial cells, interferon gamma-inducible protein 16 (IFI16) interacts with the adaptor molecule ASC and CASP1 (procaspase-1) to form a functional inflammasome. Unlike most inflammasomes, the CASP1-IFI16-PYCARD inflammasome complex is initially located in the nucleus.
Synonyms: CASP1-IFI16-PYCARD inflammasome complex
Functions: pattern recognition receptor signaling pathway; nucleus; positive regulation of interleukin-1 beta production; innate immune response; positive regulation of inflammatory response; defense response to virus; canonical inflammasome complex; cytokine precursor processing
Disease: The CASP1-IFI16-PYCARD inflammasome complex is formed in response to Kaposi sarcoma-associated herpesvirus infections.
Cell line: KSHV-Infected HMVEC-d cells
Purification: coimmunoprecipitation; fluorescence microscopy
Reference: PMID 21575908

Subunits (3):
- CASP1 (caspase 1): Caspase-1
- IFI16 (interferon gamma inducible protein 16): Gamma-interferon-inducible protein 16
- PYCARD (PYD and CARD domain containing): Apoptosis-associated speck-like protein containing a CARD
